Automatic matches of the figure's words to Homo sapiens gene names (unchecked): TLR2, MAL, TRAF6, MYD88

Caption: Schematic representation of the signal pathway induced by YfeA based on the above results. YfeA of G. parasuis triggers activation of TLR2 and TLR4, and subsequent recruitment of adaptors MyD88 and TIRAP, which in turn recruits and activates TRAF6 and other downstream signal molecules. The process leads to IκB proteasomal degradation followed by nuclear translocation of p50 and p65 and phosphorylation of p38 and ERK1/2. The activation of NF-κB and MAP kinase signaling pathways induce transcription and translation of various pro-inflammatory cytokines, including IL-1β, IL-6, and TNF-α.
Paper: Metal Ion Periplasmic-Binding Protein YfeA of Glaesserella parasuis Induces the Secretion of Pro-Inflammatory Cytokines of Macrophages via MAPK and NF-κB Signaling through TLR2 and TLR4. Zhen Yang, et al. Int J Mol Sci. 2022 Sep;23(17):9627. PMC9456096, F10
Pathway figure: Metal Ion Periplasmic-Binding Protein YfeA of Glaesserella parasuis Induces the Secretion of Pro-Inflammatory Cytokines of Macrophages via MAPK and NFKB Signaling through TLR2 and TLR4
